Reaction: Phosphatidylcholine + H2O <=> 1-Acyl-sn-glycero-3-phosphocholine + (9Z,12Z,15Z)-Octadecatrienoic acid
KEGG reaction R07859

Equation
Phosphatidylcholine + H2O <=> 1-Acyl-sn-glycero-3-phosphocholine + (9Z,12Z,15Z)-Octadecatrienoic acid

Compounds
- H2O (C00001, H2O)
- Phosphatidylcholine (C00157, C10H18NO8PR2)
- 1-Acyl-sn-glycero-3-phosphocholine (C04230, C9H20NO7PR)
- (9Z,12Z,15Z)-Octadecatrienoic acid (C06427, C18H30O2)

Substrate-product pairs
- Phosphatidylcholine / 1-Acyl-sn-glycero-3-phosphocholine (RC00037)
- Phosphatidylcholine / (9Z,12Z,15Z)-Octadecatrienoic acid (RC00094)

Pathways
- alpha-Linolenic acid metabolism (map00592)
- Metabolic pathways (map01100)
- Biosynthesis of secondary metabolites (map01110)

Enzymes
- phospholipase A2 (EC 3.1.1.4)

Orthologs
- secretory phospholipase A2 (PLA2G, SPLA2, K01047): human PLA2G10BP, PLA2G2D, PLA2G2E, PLA2G2C, PLA2G3, PLA2G1B, PLA2G2A, PLA2G5, PLA2G2F, PLA2G12A, PLA2G10, PLA2G12B; Arabidopsis PLA2-ALPHA
- phospholipase A1/A2 (pldA, K01058): E. coli pldA
- phospholipase B1, membrane-associated (PLB1, PLB, K14621): human PLB1
- TAG lipase / steryl ester hydrolase / phospholipase A2 / LPA acyltransferase (TGL4, K14674): budding yeast TGL4, TGL5; Arabidopsis SDP1-LIKE, SDP1
- cytosolic phospholipase A2 (PLA2G4, CPLA2, K16342): human PLA2G4B, PLA2G4E, PLA2G4F, PLA2G4D, PLA2G4A, PLA2G4C, JMJD7-PLA2G4B
- calcium-independent phospholipase A2 (PLA2G6, IPLA2, K16343): human PLA2G6
- HRAS-like suppressor 3 (PLA2G16, K16817): human PLAAT3, PLAAT2
